Olfr1061 (MGI:MGI:3030895)
Organism: Mus musculus
Type: Gene Ontology causal activity model

Annotated activities:
- Or8k25 acts causally upstream of or within sensory perception of smell [sequence alignment: PMID 14611657]
- Or8k25 acts causally upstream of or within G protein-coupled receptor signaling pathway [sequence alignment: PMID 14611657]
- Or8k25 has olfactory receptor activity [sequence alignment: PMID 14611657]
Other statements:
- Or8k25 (located in membrane) [sequence alignment: PMID 14611657]